# Indoprofen (USAN/INN)
KEGG drug D04530

Properties:
Formula: C17H15NO3
Exact mass: 281.1052
Mol weight: 281.30

Efficacy:
Analgesic, Anti-inflammatory

Class:
Anti-inflammatory
DG01504  Nonsteroidal anti-inflammatory drug (NSAID)
DG01908  Anti-inflammatory drug, propionic acid derivative

Classification:
Anatomical Therapeutic Chemical (ATC) classification > M MUSCULO-SKELETAL SYSTEM > M01 ANTIINFLAMMATORY AND ANTIRHEUMATIC PRODUCTS > M01A ANTIINFLAMMATORY AND ANTIRHEUMATIC PRODUCTS, NON-STEROIDS > M01AE Propionic acid derivatives > M01AE10 Indoprofen
Drug groups > Anti-inflammatory > DG01504  Nonsteroidal anti-inflammatory drug (NSAID) > DG01908  Anti-inflammatory drug, propionic acid derivative

Comment:
Propionic acid derivative
ATC code: M01AE10

Cross-references:
CAS: 31842-01-0
PubChem: 47206377
LigandBox: D04530
NIKKAJI: J19.918D
